Pathway figure: Innate immune signaling pathways leading to MxA induction and antiviral activity in respiratory epithelial cells
Paper: Host-response biomarker MxA for etiological discrimination of pediatric lower respiratory tract infections: implications for diagnostic study design. Yongde Guo, et al. Transl Pediatr. 2026 May 26;15(5). PMC13263442, F1
Automatic matches of the figure's words to Homo sapiens gene names (unchecked): IFNLR1, TLR7, TLR3, IFNAR1, IRF3, IFNAR2, IRF7, STAT1, IRF9, STAT2

Caption: Innate immune signaling pathways leading to MxA induction and antiviral activity in respiratory epithelial cells. Step 1: viral recognition via PRRs viruses carry unique PAMPs. In infected cells, specialized PRRs—such as RIG-I, TLR3/7, and MDA5—detect these PAMPs. Step 2: activation of transcription factors & interferon production. This detection triggers the activation of transcription factors IRF3/IRF7. Once activated, they drive the production and secretion of type I IFNs (key antiviral signaling molecules). Step 3: IFN signaling & JAK-STAT pathway activation. Secreted type I interferons (IFN-I), together with type III interferons (IFN-III, IFN-λ), bind to their respective receptors (IFNAR1/IFNAR2 and IFNLR1/IL10R2) on infected and neighboring epithelial cells. This binding activates the JAK-STAT signaling pathway: receptor-associated kinases phosphorylate STAT1 and STAT2; Phosphorylated STAT1/STAT2 associate with IRF9 to form the ISGF3 complex. Step 4: nuclear translocation & antiviral gene induction. The ISGF3 complex enters the nucleus and binds to ISREs in the promoter regions of ISGs (e.g., MxA). Step 5: antiviral effector function. Expression of ISGs (such as MxA) generates antiviral proteins that block viral replication and assembly within infected cells, ultimately limiting viral spread in the respiratory epithelium. This flowchart details how the innate immune system detects viral invasion and mounts a coordinated response to suppress viral infection. Each step—from PRR activation to ISG-mediated viral inhibition—highlights the complexity of host-virus interactions in innate immunity. IFNs, interferons; ISGF3, interferon-stimulated gene factor 3; ISGs, interferon-stimulated genes; ISREs, interferon-stimulated response elements; MxA, myxovirus resistance protein A; PAMPs, pathogen-associated molecular patterns; PRRs, pattern recognition receptors
